Automatic matches of the figure's words to Homo sapiens gene names (unchecked): COX14, MSS51

Caption: Dual activities of Mss51, and the stabilization of Mss51–Cox1 interaction by Cox14, couple Cox1 synthesis to assembly (see Discussion). 1) Mss51 and Pet309 activate COX1 mRNA through the 5′-UTR. 2) Mss51 interacts with newly synthesized Cox1 and allows completed translation through an unknown mechanism (). 3) Cox14 enters a complex that stabilizes the binding of Mss51 to newly synthesized Cox1. 4) Shy1 associates with the complex shown in 3 and facilitates dissociation of an early assembly intermediate (5) and Mss51 (6). Released Mss51 is available to activate another round of COX1 mRNA translation. Not shown: the protein Coa1 enters the pathway in step 3 or 4 (), and Coa2 enters the assembly complex downstream of step 4 (). Cox14 and Shy1 remain associated with assembled cytochrome oxidase supercomplexes ().
Paper: Dual Functions of Mss51 Couple Synthesis of Cox1 to Assembly of Cytochrome c Oxidase in Saccharomyces cerevisiae Mitochondria. Xochitl Perez-Martinez, et al. Mol Biol Cell. 2009 Oct 15;20(20):4371-4380. PMC2762147, F6
Pathway figure: Dual activities of Mss51, and the stabilization of Mss51–Cox1 interaction by Cox14, couple Cox1 synthesis to assembly (see Discussion)
